High throughput screening work flow in translational research
High Throughput Screening Operations at the University of Kansas. Anuradha Roy. Comb Chem High Throughput Screen. 2014 May;17(4):387-393. PMC6602530, F2

High throughput screening work flow in translational research. An assay developed to modulate a druggable target identified by basic research is optimized and adapted for screening large compound libraries. The screen actives are modified by medicinal chemistry and several lead series are developed. The lead molecules with sub-uM activity and reasonable selectivity are utilized as chemical probes to study a mechanism of action of the target or to dissect a pathway of interest. The leads can also serve as starting points for drug discovery which requires intense medicinal chemistry and ADME optimizations.

Automatic matches of the figure's words to Homo sapiens gene names (unchecked): LARGE1, SET, PLEKHG5
